Organism: Streptomyces sahachiroi

Member: 5-methyl-1-naphthoate synthase, gene aziB, UniProt B4XYB8, EC 2.3.1.236
  5 malonyl-CoA + acetyl-CoA + 3 NADPH + 7 H(+) = 5-methyl-1-naphthoate + 5 CO2 + 3 NADP(+) + 6 CoA + 4 H2O [RHEA:42836] PMID:18635006
  Function: Polyketide synthase that catalyzes the biosynthesis of the bicyclic aromatic compound 5-methyl-1-naphthoate in the biosynthesis of the antitumor antibiotic azinomycin B.
  Evidence for the pathway: curator inference (PMID:18635006)
Member: 5-methyl-1-naphthoate 3-hydroxylase, gene aziB1, UniProt B4XY99, EC 1.14.13.189
  5-methyl-1-naphthoate + NADPH + O2 + H(+) = 3-hydroxy-5-methyl-1-naphthoate + NADP(+) + H2O [RHEA:41452] PMID:20485749
  Cofactors: heme
  Evidence for the pathway: curator inference (PMID:18635006)
Member: 3-hydroxy-5-methyl-1-naphthoate 3-O-methyltransferase, gene aziB2, UniProt B4XY98, EC 2.1.1.302
  3-hydroxy-5-methyl-1-naphthoate + S-adenosyl-L-methionine = 3-methoxy-5-methyl-1-naphthoate + S-adenosyl-L-homocysteine + H(+) [RHEA:18577] PMID:20485749
  Regulation: Inhibited by different divalent cations, such as Mg(2+), Mn(2+), Fe(2+), Cu(2+) and Zn(2+).
  Function: O-methyltransferase that mediates the formation of 3-methoxy-5-methyl-1-naphthoate from 3-hydroxy-5-methyl-1-naphthoate in the biosynthesis of the antitumor antibiotic azinomycin B.
  Evidence for the pathway: curator inference (PMID:18635006)

Pathway: Antibiotic biosynthesis in Streptomyces sahachiroi.
